Ethylmalonic Encephalopathy
Source: PathBank, through Pathway Commons. Organism: Homo sapiens.
The pairs below are inferred automatically from reactions and complexes. Any citations are for those, not for the pair itself.

Binary relations derived from the pathway's reactions:
- ACAA2 catalyses a step that precedes the step catalysed by ACADL [PMID 1047780, 4721607, 7775433, 7923814, 8241273, 8973539 and 7 more]; ACADM [PMID 1047780, 1730577, 1912723, 2565344, 3035565, 7318031 and 23 more]; ACADSB [PMID 1047780, 2565344, 3035565, 7698750, 7923814, 8276399 and 12 more]; ACADS [PMID 2565344, 3035565, 7649996, 7698750, 7775433, 7923814 and 15 more]; ACADVL [PMID 7649996, 7775433, 7923814, 9469587, 9568246, 9819701 and 8 more]; ACAT1 [PMID 676035, 3709573, 4721607, 7649996, 7775433, 7923814 and 14 more]; ACAT2 [PMID 15733928, 18371312]; CPT1A; CPT2 [PMID 1528846, 1988962, 4721607, 7649996, 7711730, 7775433 and 14 more]; HADHA [PMID 1550553, 4721607, 8241273]; HADHB [PMID 1550553, 3597357, 4062874, 4721607, 7649996, 7775433 and 18 more]; HADH, HSD17B10 [PMID 7567999, 7649996, 7775433, 7846063, 7923814, 7946524 and 13 more].
- ACADL catalyses a step that precedes the step catalysed by ACAA2 [PMID 1047780, 4721607, 7775433, 7923814, 8241273, 8973539 and 9 more]; ACADM [PMID 1047780, 1730577, 1912723, 2565344, 3035565, 7318031 and 15 more]; ACADSB [PMID 1047780, 2565344, 3035565, 7698750, 8276399, 8973539 and 9 more]; ACADS [PMID 1047780, 2565344, 3035565, 7698750, 8276399, 8973539 and 10 more]; ACADVL [PMID 1047780, 8973539, 9469587, 9510849, 9819701, 10407780 and 7 more]; ACAT1 [PMID 20167786, 34289383]; ECHS1 [PMID 1047780, 1540149, 1730577, 1912723, 7318031, 7775433 and 13 more]; GCDH [PMID 1047780, 8973539, 9469587, 9819701, 10407780, 11135616 and 1 more]; HADHA [PMID 1540149, 1550553, 13295225]; HADHB [PMID 1047780, 1540149, 1550553, 7775433, 7923814, 8973539 and 10 more].
- ACADM catalyses a step that precedes the step catalysed by ACAA2 [PMID 1047780, 2565344, 3035565, 3597357, 4062874, 7649996 and 16 more]; ACADL [PMID 1047780, 8973539, 9469587, 9819701, 10407780, 11135616 and 1 more]; ACADSB [PMID 1047780, 2565344, 3035565, 7698750, 8276399, 8973539 and 10 more]; ACADS [PMID 1047780, 2565344, 3035565, 7698750, 8276399, 8973539 and 9 more]; ACADVL [PMID 1047780, 2565344, 3035565, 8973539, 9469587, 9510849 and 8 more]; ACAT1 [PMID 676035, 2565344, 3035565, 9819701, 20195903, 20490924]; ECHS1 [PMID 1047780, 2565344, 3035565, 3597357, 7558027, 7698750 and 19 more]; GCDH [PMID 1047780, 8973539, 9469587, 9819701, 10407780, 11135616]; HADHA; HADHB [PMID 1047780, 2565344, 3035565, 3597357, 4062874, 7558027 and 25 more].
- ACADS catalyses a step that precedes the step catalysed by ACAA2 [PMID 2565344, 3035565, 3597357, 4062874, 7649996, 7775433 and 13 more]; ACADL, GCDH; ACADM [PMID 2565344, 3035565, 7698750, 8276399, 12359132, 12359260 and 3 more]; ACADSB [PMID 2565344, 3035565, 7698750, 8276399, 12359132, 12359260 and 1 more]; ACADVL [PMID 2565344, 3035565, 9510849, 11751554, 20195903, 20490924]; ACAT1 [PMID 676035, 2565344, 3035565, 20195903, 20490924]; ECHS1 [PMID 2565344, 3035565, 3597357, 7558027, 7698750, 8276399 and 9 more].
- ACADSB catalyses a step that precedes the step catalysed by ACAA2 [PMID 1047780, 7923814, 8973539, 9469587, 9568246, 9819701 and 5 more]; ACADL [PMID 1047780, 8973539, 9469587, 9819701, 10407780, 11135616 and 1 more]; ACADM [PMID 1047780, 1730577, 1912723, 2565344, 3035565, 7318031 and 14 more]; ACADS [PMID 1047780, 2565344, 3035565, 7698750, 8276399, 8973539 and 9 more]; ACADVL [PMID 1047780, 8973539, 9469587, 9510849, 9819701, 10407780 and 6 more]; ACAT1; ECHS1 [PMID 1047780, 1730577, 1912723, 1988037, 2112956, 2565344 and 21 more]; GCDH [PMID 1047780, 8973539, 9469587, 9819701, 10407780, 11135616].
- ACADVL catalyses a step that precedes the step catalysed by ACADL, ACADSB; ACADM [PMID 1730577, 2565344, 20195903, 20490924]; ACADS [PMID 2565344, 20195903, 20490924]; ECHS1 [PMID 1730577, 20195903, 20490924]; HADHA [PMID 1540149, 1550553, 13295225]; HADHB [PMID 1540149, 1550553, 7649996, 7775433, 7923814, 9469587 and 11 more].
- ACAT1 catalyses a step that precedes the step catalysed by ACAA2 [PMID 676035, 3597357, 3709573, 4062874, 4721607, 7649996 and 17 more]; ACADSB [PMID 676035, 2565344, 3035565, 7698750, 8276399, 12359132 and 2 more]; ACAT2 [PMID 5725512, 15733928, 17371050]; ACSL1 [PMID 676035, 8584017, 9784915, 10479480, 10548543, 10675551 and 2 more]; CPT2 [PMID 676035, 1528846, 1988962, 7711730, 11274214, 17371050 and 2 more]; HADHA [PMID 1550553, 20167786, 34289383]; HADHB [PMID 676035, 1550553, 3597357, 4062874, 7639525, 7649996 and 19 more]; HADH [PMID 676035, 17143551, 17143552, 20195903, 20490924]; HSD17B10 [PMID 676035, 12872843, 17143551, 17143552].
- ACAT2 catalyses a step that precedes the step catalysed by ACAA2 [PMID 15733928, 18371312]; ACADSB, HADHA; ACAT1 [PMID 5725512, 15733928, 17371050]; ACSL1 [PMID 1531127, 7911016, 8584017, 9380443, 9784915, 10479480 and 10 more]; CPT2 [PMID 44, 1528846, 3955080, 7551818, 7977144, 8214594 and 30 more]; HADHB [PMID 7639525, 15733928].
- ACSL1 catalyses a step that precedes the step catalysed by CPT1A [PMID 44, 1531127, 1988962, 3955080, 7551818, 7977144 and 41 more]; CPT2 [PMID 44, 1528846, 1531127, 1988962, 3955080, 7551818 and 38 more].
- CPT1A catalyses a step that precedes the step catalysed by ACAA2 [PMID 18371312, 29425493]; ACADL, ACADM, ACADVL, HADHA; ACSL1 [PMID 44, 1531127, 1988962, 3955080, 7551818, 7977144 and 43 more]; CPT2 [PMID 1528846, 9691089, 29425493]; HADHB [PMID 7639525, 29425493].
- CPT2 catalyses a step that precedes the step catalysed by ACAA2 [PMID 1528846, 7649996, 7775433, 7923814, 9469587, 9568246 and 10 more]; ACADL [PMID 8973539, 10407780, 11356167]; ACADM [PMID 1528846, 1988962, 2565344, 3035565, 9819701, 11274214 and 2 more]; ACADVL [PMID 1528846, 1540149, 1988962, 7711730, 9510849, 11274214 and 5 more]; ACAT1 [PMID 676035, 1528846, 5725512, 17371050]; ACAT2 [PMID 44, 1528846, 1988962, 3955080, 7551818, 7977144 and 32 more]; ACSL1 [PMID 44, 1528846, 1531127, 1988962, 3955080, 7551818 and 38 more]; CPT1A [PMID 1528846, 9691089]; HADHA; HADHB [PMID 1528846, 1988962, 7639525, 7649996, 7775433, 7923814 and 12 more].
- ECHS1 catalyses a step that precedes the step catalysed by ACADL [PMID 1047780, 7775433, 7923814, 8973539, 9469587, 9568246 and 5 more]; ACADM [PMID 1047780, 2565344, 3035565, 7698750, 7923814, 8188708 and 15 more]; ACADSB [PMID 1047780, 2565344, 3035565, 7698750, 7923814, 8276399 and 12 more]; ACADS [PMID 2565344, 3035565, 7698750, 8188708, 8276399, 11580916 and 5 more]; HADHA [PMID 1121275]; HADHB [PMID 3597357, 4062874, 7558027, 7649996, 7775433, 7846063 and 20 more]; HADH [PMID 1121275, 2817332, 4452359, 6137188, 7558027, 7567999 and 27 more]; HSD17B10 [PMID 1121275, 4452359, 6137188, 7558027, 7567999, 7649996 and 26 more].
- GCDH catalyses a step that precedes the step catalysed by ACADL, ACADM, ACADS, ACADSB; ECHS1 [PMID 7558027, 9073515, 11705404].
- HADH catalyses a step that precedes the step catalysed by ACAA2 [PMID 2817332, 3597357, 4062874, 7567999, 7649996, 7775433 and 21 more]; ACAT1 [PMID 676035, 3709573, 8687463, 10231530, 17143551, 17143552 and 2 more]; ACAT2; ECHS1 [PMID 1730577, 1912723, 4452359, 6137188, 7318031, 7558027 and 27 more]; HADHA [PMID 1550553, 8687463]; HADHB [PMID 1550553, 2817332, 3597357, 4062874, 7558027, 7567999 and 27 more]; HSD17B10 [PMID 4452359, 6137188, 7567999, 7834997, 8962082, 11750882].
- HADHA catalyses a step that precedes the step catalysed by ACAA2 [PMID 1550553, 4721607, 8241273, 18371312]; ACADL [PMID 1540149, 1550553, 13295225, 19737925]; ACADM, ACADS [PMID 1550553, 3597357, 13295225]; ACADSB, ACADVL, ACAT2, CPT1A, ECHS1; ACAT1 [PMID 1550553, 3709573, 17371050, 19737925, 20167786, 34289383]; CPT2 [PMID 7711730, 19737925]; HADH [PMID 2817332, 10231530]; HSD17B10 [PMID 9553139].
- HADHB catalyses a step that precedes the step catalysed by ACAA2 [PMID 1550553, 3597357, 4062874, 4721607, 7649996, 7775433 and 17 more]; ACADL [PMID 1047780, 1540149, 1550553, 7775433, 7923814, 8973539 and 9 more]; ACADM [PMID 1047780, 1550553, 1730577, 2565344, 3035565, 3597357 and 23 more]; ACADSB [PMID 1047780, 2565344, 3035565, 7698750, 7923814, 8276399 and 10 more]; ACADS [PMID 1550553, 2565344, 3035565, 3597357, 7649996, 7698750 and 18 more]; ACADVL [PMID 9510849, 11427448, 20195903, 20490924, 21281499]; ACAT1 [PMID 676035, 1550553, 3709573, 7649996, 7775433, 7923814 and 17 more]; ACAT2 [PMID 15733928]; CPT1A; CPT2 [PMID 1528846, 1988962, 7649996, 7711730, 7775433, 7923814 and 11 more]; ECHS1 [PMID 1730577, 3597357, 4062874, 7558027, 7649996, 7775433 and 20 more]; HADH [PMID 7558027, 7567999, 7649996, 7775433, 7846063, 7923814 and 20 more]; HSD17B10 [PMID 7558027, 7567999, 7649996, 7775433, 7846063, 7923814 and 19 more].
- HSD17B10 catalyses a step that precedes the step catalysed by ACAA2 [PMID 7567999, 7649996, 7775433, 7846063, 7923814, 7946524 and 15 more]; ACAT1 [PMID 676035, 5725512, 12696021, 12872843, 15342248, 17143551 and 2 more]; ACAT2 [PMID 12696021]; ECHS1 [PMID 4452359, 6137188, 7558027, 7567999, 7649996, 7775433 and 23 more]; HADHA; HADHB [PMID 7558027, 7567999, 7649996, 7775433, 7846063, 7923814 and 20 more]; HADH [PMID 4452359, 6137188, 7567999, 7834997, 8962082, 11750882].
- Each of trans-dec-2-enoyl-CoA, trans-oct-2-enoyl-CoA is consumed under control of ECHS1 [PMID 13295248]; HADHA, HADHB.
- Coenzyme A is consumed under control of ACAA2, ACAT1, ACAT2, ACSL1, CPT1A, CPT2, HADHA, HADHB.
- acetoacetyl-CoA is consumed under control of ACAT1, ACAT2, HADHA, HADHB.
- acetyl-CoA is consumed under control of ACAA2, ACAT1, ACAT2, HADHA, HADHB.
- Each of water, (R)-3-hydroxybutanoyl-CoA is consumed under control of ECHS1, HADHA, HADHB.
- Each of hydron, NAD(+), NADH is consumed under control of HADH, HADHA, HADHB, HSD17B10.
- crotonoyl-CoA is consumed under control of ACADL, ACADM, ACADS, ACADSB, ECHS1.
- 3-oxopalmitoyl-CoA is consumed under control of ACAA2, HADH; HADHA, HADHB [PMID 1550553].
- lauroyl-CoA is consumed under control of ACAA2, ACADL, ACADM, HADHA, HADHB.
- glutaryl-CoA is consumed under control of GCDH.
- palmitoyl-CoA is consumed under control of ACADL, ACADM, ACADVL, CPT1A, CPT2.
- myristoyl-CoA is consumed under control of ACAA2, HADHA, HADHB; ACADL [PMID 1540149, 13295225].
- octanoyl-CoA is consumed under control of ACAA2, ACADL, HADHA, HADHB.
- hexadecanoic acid is consumed under control of ACSL1 [PMID 1531127, 10548543, 17379924, 17681178].
- (R)-carnitine is consumed under control of CPT1A [PMID 44, 1988962, 3955080, 7551818, 7977144, 8214594 and 30 more]; CPT2 [PMID 44, 1528846, 1988962, 3955080, 7551818, 7977144 and 31 more].
- O-palmitoyl-L-carnitine is consumed under control of CPT1A; CPT2 [PMID 1528846, 1988962, 7711730].
- Each of (S)-3-hydroxypalmitoyl-CoA, (S)-3-hydroxytetradecanoyl-CoA is consumed under control of ECHS1, HADH; HADHA, HADHB [PMID 1550553].
- hexanoyl-CoA is consumed under control of ACAA2, ACADL, ACADM, ACADS, ACADSB, HADHA, HADHB.
- 3-oxohexanoyl-CoA is consumed under control of HADHA, HADHB [PMID 1550553]; HADH, HSD17B10.
- (S)-3-hydroxylauroyl-CoA is consumed under control of ECHS1, HADHA, HADHB; HADH [PMID 8687463].
- Each of trans-tetradec-2-enoyl-CoA, (E)-hexadec-2-enoyl-CoA(4-) is consumed under control of ECHS1; HADHA, HADHB [PMID 1550553].
- Each of 3-oxolauroyl-CoA, 3-oxotetradecanoyl-CoA is consumed under control of HADHA, HADHB [PMID 1550553]; HADH.
- Each of 3-oxooctanoyl-CoA, 3-oxodecanoyl-CoA is consumed under control of ACAA2, HADH, HSD17B10; HADHA, HADHB [PMID 1550553].
- Each of (S)-3-hydroxyhexanoyl-CoA, (S)-3-hydroxydecanoyl-CoA, (S)-3-hydroxyoctanoyl-CoA is consumed under control of ECHS1, HADHA, HADHB, HSD17B10; HADH [PMID 8687463].
- decanoyl-CoA is consumed under control of ACAA2, HADHA, HADHB; ACADM [PMID 3597357, 13295225].
- trans-hex-2-enoyl-CoA is consumed under control of ECHS1 [PMID 20195903, 20490924].
- butyryl-CoA(4-) is consumed under control of ACAA2 [PMID 20195903, 20490924]; ACADL, ACAT1; ACADM, ACADSB [PMID 2565344]; ACADS [PMID 2565344, 3597357, 13295225, 20195903, 20490924].
- trans-dec-2-enoyl-CoA is used to produce (S)-3-hydroxydecanoyl-CoA [PMID 13295248].
- Coenzyme A is used to produce (R)-carnitine, acetyl-CoA, adenosine 5'-monophosphate, hexanoyl-CoA, myristoyl-CoA, octanoyl-CoA, palmitoyl-CoA.
- acetoacetyl-CoA is used to produce (R)-3-hydroxybutanoyl-CoA, acetyl-CoA.
- acetyl-CoA is used to produce 3-oxodecanoyl-CoA, 3-oxohexanoyl-CoA, 3-oxolauroyl-CoA, 3-oxooctanoyl-CoA, 3-oxopalmitoyl-CoA, 3-oxotetradecanoyl-CoA, Coenzyme A, acetoacetyl-CoA.
- water is used to produce (R)-3-hydroxybutanoyl-CoA, (S)-3-hydroxydecanoyl-CoA, (S)-3-hydroxyhexanoyl-CoA, (S)-3-hydroxyoctanoyl-CoA, (S)-3-hydroxypalmitoyl-CoA, (S)-3-hydroxytetradecanoyl-CoA.
- Each of hydron, NADH is used to produce (S)-3-hydroxydecanoyl-CoA, (S)-3-hydroxyhexanoyl-CoA, (S)-3-hydroxylauroyl-CoA, (S)-3-hydroxyoctanoyl-CoA, (S)-3-hydroxypalmitoyl-CoA, (S)-3-hydroxytetradecanoyl-CoA, NAD(+).
- (R)-3-hydroxybutanoyl-CoA is used to produce acetoacetyl-CoA, crotonoyl-CoA, water.
- crotonoyl-CoA is used to produce (R)-3-hydroxybutanoyl-CoA, butyryl-CoA(4-).
- 3-oxopalmitoyl-CoA is used to produce (S)-3-hydroxypalmitoyl-CoA, NAD(+), acetyl-CoA; myristoyl-CoA [PMID 1550553].
- lauroyl-CoA is used to produce 3-oxotetradecanoyl-CoA, Coenzyme A, trans-tetradec-2-enoyl-CoA.
- glutaryl-CoA is used to produce crotonoyl-CoA.
- palmitoyl-CoA is used to produce (E)-hexadec-2-enoyl-CoA(4-), Coenzyme A, O-palmitoyl-L-carnitine.
- myristoyl-CoA is used to produce 3-oxopalmitoyl-CoA, Coenzyme A; trans-tetradec-2-enoyl-CoA [PMID 1540149, 13295225].
- octanoyl-CoA is used to produce 3-oxodecanoyl-CoA, Coenzyme A; trans-oct-2-enoyl-CoA [PMID 3597357, 13295225].
- hexadecanoic acid is used to produce palmitoyl-CoA; adenosine 5'-monophosphate [PMID 1531127, 8584017].
- NAD(+) is used to produce 3-oxodecanoyl-CoA, 3-oxohexanoyl-CoA, 3-oxolauroyl-CoA, 3-oxooctanoyl-CoA, 3-oxopalmitoyl-CoA, 3-oxotetradecanoyl-CoA, NADH, hydron.
- (R)-carnitine is used to produce Coenzyme A; O-palmitoyl-L-carnitine [PMID 1735445, 1988962, 2355017, 6361812, 7892212].
- O-palmitoyl-L-carnitine is used to produce palmitoyl-CoA; (R)-carnitine [PMID 1528846, 1735445, 1988962, 2355017, 6361812, 7892212].
- (S)-3-hydroxypalmitoyl-CoA is used to produce (E)-hexadec-2-enoyl-CoA(4-), NADH, hydron, water; 3-oxopalmitoyl-CoA [PMID 1550553].
- (S)-3-hydroxytetradecanoyl-CoA is used to produce NADH, hydron, trans-tetradec-2-enoyl-CoA, water; 3-oxotetradecanoyl-CoA [PMID 1550553, 1651711, 7150615, 8188243, 8687463, 9553139 and 2 more].
- trans-oct-2-enoyl-CoA is used to produce (S)-3-hydroxyoctanoyl-CoA [PMID 8012501, 8188243, 13295248].
- hexanoyl-CoA is used to produce 3-oxooctanoyl-CoA, Coenzyme A; trans-hex-2-enoyl-CoA [PMID 1774065, 3597357, 6240978, 7876265, 12654921, 17603022].
- 3-oxohexanoyl-CoA is used to produce (S)-3-hydroxyhexanoyl-CoA, NAD(+).
- (S)-3-hydroxylauroyl-CoA is used to produce NADH, hydron, trans-tetradec-2-enoyl-CoA; 3-oxolauroyl-CoA [PMID 1550553, 1651711, 7150615, 8188243, 8687463, 9553139 and 2 more].
- trans-tetradec-2-enoyl-CoA is used to produce (S)-3-hydroxytetradecanoyl-CoA [PMID 1550553].
- 3-oxolauroyl-CoA is used to produce NAD(+); (S)-3-hydroxylauroyl-CoA [PMID 1550553, 1651711, 7150615, 8188243, 8687463, 9553139 and 2 more].
- 3-oxooctanoyl-CoA is used to produce (S)-3-hydroxyoctanoyl-CoA, NAD(+), acetyl-CoA; hexanoyl-CoA [PMID 1121274, 1679347, 3194209, 6378901, 8241273].
- (S)-3-hydroxyhexanoyl-CoA is used to produce NADH, hydron, trans-hex-2-enoyl-CoA, water; 3-oxohexanoyl-CoA [PMID 1550553, 1651711, 7150615, 8188243, 8687463, 9553139 and 2 more].
- (S)-3-hydroxydecanoyl-CoA is used to produce NADH, hydron, trans-dec-2-enoyl-CoA, water; 3-oxodecanoyl-CoA [PMID 1550553, 1651711, 7150615, 8188243, 8687463, 9553139 and 2 more].
- decanoyl-CoA is used to produce trans-dec-2-enoyl-CoA [PMID 3597357, 13295225]; 3-oxolauroyl-CoA, Coenzyme A.
- 3-oxodecanoyl-CoA is used to produce NAD(+), acetyl-CoA; octanoyl-CoA [PMID 1550553]; (S)-3-hydroxydecanoyl-CoA [PMID 1550553, 1651711, 7150615, 8188243, 8687463, 9553139 and 2 more].
- (S)-3-hydroxyoctanoyl-CoA is used to produce NADH, hydron, trans-oct-2-enoyl-CoA, water; 3-oxooctanoyl-CoA [PMID 1550553, 1651711, 7150615, 8188243, 8687463, 9553139 and 2 more].
- trans-hex-2-enoyl-CoA is used to produce (S)-3-hydroxyhexanoyl-CoA [PMID 8012501, 8188243].
- 3-oxotetradecanoyl-CoA is used to produce (S)-3-hydroxytetradecanoyl-CoA, NAD(+).
- butyryl-CoA(4-) is used to produce 3-oxohexanoyl-CoA, Coenzyme A, crotonoyl-CoA.
- (E)-hexadec-2-enoyl-CoA(4-) is used to produce (S)-3-hydroxypalmitoyl-CoA [PMID 1550553, 8012501, 8188243].
- ACAA2 controls production of 3-oxodecanoyl-CoA, 3-oxohexanoyl-CoA, 3-oxolauroyl-CoA, 3-oxooctanoyl-CoA, 3-oxopalmitoyl-CoA, 3-oxotetradecanoyl-CoA, Coenzyme A, acetyl-CoA, hexanoyl-CoA, myristoyl-CoA, octanoyl-CoA.
- ACADL controls production of (E)-hexadec-2-enoyl-CoA(4-), butyryl-CoA(4-), crotonoyl-CoA, trans-hex-2-enoyl-CoA, trans-oct-2-enoyl-CoA; trans-tetradec-2-enoyl-CoA [PMID 1540149, 13295225].
- ACADM controls production of trans-dec-2-enoyl-CoA [PMID 3597357, 13295225]; (E)-hexadec-2-enoyl-CoA(4-), crotonoyl-CoA, trans-hex-2-enoyl-CoA, trans-tetradec-2-enoyl-CoA; butyryl-CoA(4-) [PMID 20195903, 20490924].
- Each of ACADS, ACADSB controls production of butyryl-CoA(4-), crotonoyl-CoA, trans-hex-2-enoyl-CoA.
- ACADVL controls production of (E)-hexadec-2-enoyl-CoA(4-) [PMID 1540149, 13295225].
- ACAT1 controls production of 3-oxohexanoyl-CoA, Coenzyme A, acetoacetyl-CoA, acetyl-CoA.
- ACAT2 controls production of Coenzyme A, acetoacetyl-CoA, acetyl-CoA.
- ACSL1 controls production of palmitoyl-CoA; adenosine 5'-monophosphate [PMID 1531127, 9784915, 10479480, 10675551, 11060359, 11356164 and 2 more].
- CPT1A controls production of Coenzyme A, palmitoyl-CoA; (R)-carnitine [PMID 44, 3955080, 7551818, 7977144, 8214594, 8491807 and 29 more]; O-palmitoyl-L-carnitine [PMID 1988962, 9344464, 9691089, 11356169, 11790793, 14517221 and 2 more].
- CPT2 controls production of Coenzyme A, palmitoyl-CoA; (R)-carnitine [PMID 44, 1528846, 1988962, 3955080, 7551818, 7977144 and 31 more]; O-palmitoyl-L-carnitine [PMID 1528846, 1988962].
- ECHS1 controls production of (E)-hexadec-2-enoyl-CoA(4-), (R)-3-hydroxybutanoyl-CoA, (S)-3-hydroxypalmitoyl-CoA, (S)-3-hydroxytetradecanoyl-CoA, crotonoyl-CoA, trans-dec-2-enoyl-CoA, trans-hex-2-enoyl-CoA, trans-oct-2-enoyl-CoA, trans-tetradec-2-enoyl-CoA, water; (S)-3-hydroxyhexanoyl-CoA, (S)-3-hydroxyoctanoyl-CoA [PMID 13295248]; (S)-3-hydroxydecanoyl-CoA [PMID 1730577, 1912723, 7318031, 13295248].
- GCDH controls production of crotonoyl-CoA.
- HADH controls production of (S)-3-hydroxydecanoyl-CoA, (S)-3-hydroxyhexanoyl-CoA, (S)-3-hydroxylauroyl-CoA, (S)-3-hydroxyoctanoyl-CoA, (S)-3-hydroxypalmitoyl-CoA, (S)-3-hydroxytetradecanoyl-CoA, 3-oxopalmitoyl-CoA, 3-oxotetradecanoyl-CoA, NAD(+), NADH, hydron; 3-oxodecanoyl-CoA, 3-oxohexanoyl-CoA, 3-oxolauroyl-CoA, 3-oxooctanoyl-CoA [PMID 8687463].
- Each of HADHA, HADHB controls production of (E)-hexadec-2-enoyl-CoA(4-), (R)-3-hydroxybutanoyl-CoA, (S)-3-hydroxydecanoyl-CoA, (S)-3-hydroxyhexanoyl-CoA, (S)-3-hydroxylauroyl-CoA, (S)-3-hydroxyoctanoyl-CoA, 3-oxodecanoyl-CoA, 3-oxohexanoyl-CoA, 3-oxolauroyl-CoA, 3-oxooctanoyl-CoA, Coenzyme A, NAD(+), NADH, acetoacetyl-CoA, acetyl-CoA, hexanoyl-CoA, hydron, trans-dec-2-enoyl-CoA, trans-oct-2-enoyl-CoA, trans-tetradec-2-enoyl-CoA, water; (S)-3-hydroxypalmitoyl-CoA, (S)-3-hydroxytetradecanoyl-CoA, 3-oxopalmitoyl-CoA, 3-oxotetradecanoyl-CoA, myristoyl-CoA, octanoyl-CoA [PMID 1550553].
- HSD17B10 controls production of (S)-3-hydroxydecanoyl-CoA, (S)-3-hydroxyhexanoyl-CoA, (S)-3-hydroxyoctanoyl-CoA, 3-oxodecanoyl-CoA, 3-oxohexanoyl-CoA, 3-oxooctanoyl-CoA, NAD(+), NADH, hydron.
- trans-dec-2-enoyl-CoA reacts with water.
- Coenzyme A reacts with 3-oxodecanoyl-CoA, 3-oxooctanoyl-CoA, 3-oxopalmitoyl-CoA, O-palmitoyl-L-carnitine, acetoacetyl-CoA, hexadecanoic acid.
- acetyl-CoA reacts with butyryl-CoA(4-), decanoyl-CoA, hexanoyl-CoA, lauroyl-CoA, myristoyl-CoA, octanoyl-CoA.
- water reacts with (E)-hexadec-2-enoyl-CoA(4-), crotonoyl-CoA, trans-hex-2-enoyl-CoA, trans-oct-2-enoyl-CoA, trans-tetradec-2-enoyl-CoA.
- hydron reacts with 3-oxodecanoyl-CoA, 3-oxohexanoyl-CoA, 3-oxolauroyl-CoA, 3-oxooctanoyl-CoA, 3-oxopalmitoyl-CoA, 3-oxotetradecanoyl-CoA, NADH.
- 3-oxopalmitoyl-CoA reacts with NADH.
- palmitoyl-CoA reacts with (R)-carnitine.
- NAD(+) reacts with (S)-3-hydroxydecanoyl-CoA, (S)-3-hydroxyhexanoyl-CoA, (S)-3-hydroxylauroyl-CoA, (S)-3-hydroxyoctanoyl-CoA, (S)-3-hydroxypalmitoyl-CoA, (S)-3-hydroxytetradecanoyl-CoA.
- NADH reacts with 3-oxodecanoyl-CoA, 3-oxohexanoyl-CoA, 3-oxolauroyl-CoA, 3-oxooctanoyl-CoA, 3-oxotetradecanoyl-CoA.
- Each of ACADL, ACADM, ACADS, ACADSB, ACADVL controls transport of the chemical flavoprotein.
- Found in complexes with one another: HADHA, HADHB [PMID 8163672, 14681455, 29915090].

Genes (17): ACAA2, ACADL, ACADM, ACADS, ACADSB, ACADVL, ACAT1, ACAT2, ACSL1, CPT1A, CPT2, ECHS1, GCDH, HADH, HADHA, HADHB, HSD17B10
Small molecules (39): (E)-hexadec-2-enoyl-CoA(4-); (R)-3-hydroxybutanoyl-CoA; (R)-carnitine; (S)-3-hydroxydecanoyl-CoA; (S)-3-hydroxyhexanoyl-CoA; (S)-3-hydroxylauroyl-CoA; (S)-3-hydroxyoctanoyl-CoA; (S)-3-hydroxypalmitoyl-CoA; (S)-3-hydroxytetradecanoyl-CoA; 3-oxodecanoyl-CoA; 3-oxohexanoyl-CoA; 3-oxolauroyl-CoA; 3-oxooctanoyl-CoA; 3-oxopalmitoyl-CoA; 3-oxotetradecanoyl-CoA; Coenzyme A; NAD(+); NADH; O-palmitoyl-L-carnitine; acetoacetyl-CoA; acetyl-CoA; adenosine 5'-monophosphate; butyryl-CoA(4-); crotonoyl-CoA; decanoyl-CoA; flavoprotein; glutaryl-CoA; hexadecanoic acid; hexanoyl-CoA; hydron; lauroyl-CoA; myristoyl-CoA; octanoyl-CoA; palmitoyl-CoA; trans-dec-2-enoyl-CoA; trans-hex-2-enoyl-CoA; trans-oct-2-enoyl-CoA; trans-tetradec-2-enoyl-CoA; water